MNXR164581: reaction in the MetaNetX namespace

Reaction: 3-hydroxypropanal (MNXM1526) + H2O (WATER) = 3-hydroxypropanal hydrate (MNXM819203)
Mass and charge balanced.

The same reaction in each source database:
- MetaCyc RXN-20079: 3-hydroxypropanal + H2O => 3-hydroxypropanal hydrate
